Text mining of the figure suggests these Mus musculus genes: Tlr2, Src, Apk

Caption: Schematic diagram illustrating the proposed signaling pathway involved in S. aureus-induced VCAM-1 expression in HPAEpiCs. S. aureus induces JNK1/2 and p38 MAPK activation via a c-Src/PDGFR pathway, which in turn initiates the activation of AP-1. Activated AP-1 is recruited to the promoter regions of VCAM-1, leading to an increase of VCAM-1 promoter activity and the expression of VCAM-1 mRNA and protein in HPAEpiCs. Moreover, resveratrol can reduce lung inflammation via the inhibition of VCAM-1 expression, monocyte adhesion, and the activation of c-Src, PDGFR, JNK1/2, p38 MAPK, and AP-1 induced by S. aureus.
Paper: Resveratrol Attenuates Staphylococcus Aureus-Induced Monocyte Adhesion through Downregulating PDGFR/AP-1 Activation in Human Lung Epithelial Cells. I-Ta Lee, et al. Int J Mol Sci. 2018 Oct;19(10):3058. PMC6213130, F8
Pathway figure: Schematic diagram illustrating the proposed signaling pathway involved in S
